Fructose-bisphosphate aldolase A (gene ALDOA, UniProt P86980, HMDBP13098); also called Muscle-type aldolase

Organism: Gadus morhua
EC: 4.1.2.13
Specific function: Plays a key role in glycolysis and gluconeogenesis.

Reactions:
Dihydroxyacetone phosphate + D-Erythrose 4-phosphate = Sedoheptulose 1,7-bisphosphate (experimental data; R01829)
Dihydroxyacetone phosphate + Glyceraldehyde 3-phosphate = Fructose 1,6-bisphosphate (experimental data; R01068)
reaction R01068 (experimental data)
reaction R01070 (experimental data)
reaction R01829 (experimental data)
reaction R02568 (experimental data)

Pathways:
glycolysis

Gene Ontology:
Biological process: glycolysis
Molecular function: fructose-bisphosphate aldolase activity

References:
PMID 23786287